Sgf29 (MGI:MGI:1922815)
Organism: Mus musculus
Type: Gene Ontology causal activity model

Other statements:
- Sgf29 (part of ATAC complex) [PMID 20508642]
- Sgf29 (part of ATAC complex) [PMID 20562830]